ACTR10: pathway-derived functional interactions
Reactome functional interaction network. Organism: Homo sapiens.

ACTR10 acts on [activation] AR, FKBP4, HSP90AA1, HSP90AB1, NR3C1, NR3C2, PGR, PTGES3.
ACTR10 is acted on by [activation] RAB18, RAB3GAP1, RAB3GAP2.
ACTR10 is functionally linked, without direction, to [same complex, shared input] ACTR1A, ANK1, ANK2, ANK3, ARCN1, BET1, BICD1, CAPZA1, CAPZA2, CAPZA3, CAPZB, CD55, CD59, CENPE, COPA, COPB1, COPB2, COPE, COPG1, COPG2, COPZ1, COPZ2, DCTN1, DCTN2, DCTN3, DCTN4, DCTN5, DCTN6, DYNC1H1, DYNC1I1, DYNC1I2, DYNC1LI1, DYNC1LI2, DYNLL1, DYNLL2, FOLR1, GALNT1, GALNT2, INS, KDELR1, KIF11, KIF15, KIF18A, KIF22, KIF23, KIF26A, KIF2A, KIF2B, KIF2C, KIF3A, KIF3B, KIF3C, KIF4A, KIF4B, KIF5A, KIFAP3, KLC1, KLC2, RAB1B, RAB6A, RACGAP1, SPTA1, SPTAN1, SPTB, SPTBN1, SPTBN2, SPTBN4, SPTBN5, TMED10, TMED2, TMED3, TMED7, TMED9, USO1, YKT6.
ACTR10 is functionally linked, without direction, to [same complex] PAFAH1B1.
ACTR10 is functionally linked, without direction, to [shared input] ACTR1B, COG1, COG2, COG3, COG4, COG5, COG6, COG7, COG8, GOLGA2, GOLGB1, GORASP1, HLA-DPA1, HLA-DPB1, HLA-DQA1, HLA-DQA2, HLA-DQB1, HLA-DQB2, HLA-DRA, HLA-DRB1, HLA-DRB3, HLA-DRB4, HLA-DRB5, OSBPL1A, RAB7A, RILP, TMEM115.